EC 4.1.1.30: pantothenoylcysteine decarboxylase

Other names: N-[(R)-pantothenoyl]-L-cysteine carboxy-lyase
Class: Lyases (EC 4.-.-.-) > Carbon-carbon lyases (EC 4.1.-.-) > Carboxy-lyases (EC 4.1.1.-)
Reaction catalysed:
- N-[(R)-pantothenoyl]-L-cysteine + H(+) = (R)-pantetheine + CO2
Rhea reactions: N-[(R)-pantothenoyl]-L-cysteine + H(+) = (R)-pantetheine + CO2 (RHEA:15077)
